Relations of Homo sapiens KRT85 in Comparative Toxicogenomics Database, through Pathway Commons
This database curates links between chemicals and genes. Its gene-to-gene pairs are inferred by rule, often only because both genes are linked to the same chemical, so the cited papers may not show a direct effect.

KRT85 is affected by Arsenic Trioxide [PMID 25419056]; Nicotine [PMID 23825647]; Resveratrol [PMID 23557933]; benzo[a]pyrene [PMID 27901495]; bisphenol A [PMID 27156127, 33376534]; cisplatin [PMID 27392435]; valproic acid [PMID 29154799].
KRT85 is in a complex with ESR1.